# BRI1

Organism: Arabidopsis thaliana
Source: iPTMnet
Note: the organism is that of the substrates

Substrates (phosphorylation sites) (2):
- BRI1 (Leucine-rich receptor-like protein kinase family protein): S891 (RLIMS-P); Y831 (RLIMS-P); Y956 (RLIMS-P); PMID 22184234, 19124768, 21795582
- PUB13 (plant U-box 13): S344 (RLIMS-P); PMID 29432171
